Candidate Homo sapiens genes, from OCR of the figure and alias matching: HMGB1, TNF

Caption: A proposed model illustrating IR-induced abscopal antitumor effect driven by macrophages and T cells. After radiotherapy, the irradiated cells release DAMPs to active DC-T cells (blue arrows) and macrophages (red arrows) which would kill tumor cells systematically. HMGB1, one of important DAMPs, promote macrophages to secret TNF-α through TLR-4 pathway and further inhibited the proliferation and migration of non-irradiated cancer cells by PI3K-p110γ suppression.
Paper: Macrophage contributes to radiation-induced anti-tumor abscopal effect on transplanted breast cancer by HMGB1/TNF-α signaling factors. Lin Zhu, et al. Int J Biol Sci. 2021;17(4):926-941. PMC8040298, F8
Pathway figure: Proposed model illustrating IR-induced abscopal antitumor effect driven by macrophages and T cells
